EC 3.1.3.68: 2-deoxyglucose-6-phosphatase

Reaction catalysed:
- 2-deoxy-D-glucose 6-phosphate + H2O = 2-deoxy-D-glucose + phosphate
Other names: 2-deoxyglucose-6-phosphate phosphatase
Comments:
- Also active toward fructose 1-phosphate.
Class: Hydrolases (EC 3.-.-.-) > Acting on ester bonds (EC 3.1.-.-) > Phosphoric monoester hydrolases (EC 3.1.3.-)
Rhea reactions: 2-deoxy-D-glucose 6-phosphate + H2O = 2-deoxy-D-glucose + phosphate (RHEA:22236)
Cofactors recorded on its proteins: Mg(2+) (5), Mn(2+) (2), Co(2+) (2), Zn(2+) (2)

Swiss-Prot proteins (5 in 4 organisms):
- Arabidopsis thaliana (Mouse-ear cress): SGPP (Q9ZVJ5)
- Escherichia coli (strain K12): hxpB (P77247)
- Escherichia coli O157:H7: hxpB (Q7ADF8)
- Saccharomyces cerevisiae (strain ATCC 204508 / S288c) (Baker's yeast): DOG1 (P38774), DOG2 (P38773)
